Arabidopsis thaliana: enzymatic reactions outside pathways, EC 3.6

Source: AraCyc

Reactions:
- H2O + a nucleoside triphosphate => phosphate + a nucleoside diphosphate + H+ (EC 3.6.1.15; NUCLEOSIDE-TRIPHOSPHATASE-RXN)
   enzyme: apyrase, encoded by AT3G04080.1
   enzyme: nucleoside-triphosphatase, encoded by AT1G14240.1, AT1G14230.1, AT4G19180.1, AT2G02970.1, AT1G14250.1; evidence: computational
   enzyme: nucleoside triphosphate phosphatase, encoded by AT5G18280.1, AT5G66005.3; evidence: computational
- long chain polyphosphate + H2O <=> long chain polyphosphate + phosphate (EC 3.6.1.11; EXOPOLYPHOSPHATASE-RXN)
   enzyme: exopolyphosphatase, encoded by AT1G09195.10; evidence: computational
- H2O + diphosphate => H+ + 2 phosphate (EC 3.6.1.1; INORGPYROPHOSPHAT-RXN)
   enzyme: purple acid phosphatase, encoded by AT4G13700.1; evidence: experimental, PMID 16244908
   enzyme: inorganic pyrophosphatase, encoded by PPa3 (AT2G46860.1), PPa5 (AT4G01480.1), PPa2 (AT2G18230.1), PPa1 (AT1G01050.1), PPa4 (AT3G53620.1); evidence: computational, PMID 15135060
   enzyme: inorganic diphosphatase, encoded by AT1G16780.1, AT1G78920.1, AT1G17710.1, VHP1 (AT1G15690), AT1G73010.1; evidence: computational
   enzyme: catalytic, encoded by AT4G29530.1
   enzyme: inorganic pyrophosphatase, encoded by PPa6 (AT5G09650.1); activated by Mg2+; inhibited by NaF; Km diphosphate 600 µM; evidence: computational, experimental, PMID 15135060
- a nucleoside triphosphate + 2 H2O => a nucleoside 5'-monophosphate + 2 phosphate + 2 H+ (EC 3.6.1.5; RXN-14024)
   enzyme: apyrase, encoded by AT2G02970.1, AT1G14230.1, AT1G14250.1, AT1G14240.1, AT4G19180.1; evidence: computational
   enzyme: AT5G18280.2, encoded by AT5G18280.2; evidence: computational
   enzyme: apyrase, encoded by AT3G04080.1
   enzyme: nucleoside triphosphate phosphatase, encoded by AT5G18280.1; evidence: computational
- GTP + H2O <=> GDP + phosphate (EC 3.6.5.1; RXN0-1021)
   enzyme: GTPase, encoded by AT4G33650.2; evidence: computational, experimental, PMID 11706203
   enzyme: acid phosphatase, encoded by AT5G24780.1
   enzyme: GTPase, encoded by AT5G64813.1; evidence: experimental, PMID 17683937
   enzyme: AT1G60500.1, encoded by AT1G60500.1
   enzyme: GTPase, encoded by AT1G02280.1; evidence: experimental, PMID 12782294
   enzyme: AT2G44590.3, encoded by AT2G44590.3
   enzyme: GTPase, encoded by AT4G13350.1; evidence: experimental, PMID 18489709
   enzyme: AT2G23460.1, encoded by AT2G23460.1
   enzyme: AT3G61760.1, encoded by AT3G61760.1
   enzyme: AT1G31930.1, encoded by AT1G31930.1
   enzyme: AT3G05310.1, encoded by AT3G05310.1
   enzyme: AT1G08680.4, encoded by AT1G08680.4
   enzyme: AT3G60190.1, encoded by AT3G60190.1
   enzyme: GTPase, encoded by AT3G63150.1; evidence: experimental, PMID 16832621
   enzyme: GTPase, encoded by AT3G54840.1; evidence: experimental, PMID 11532937
   enzyme: AT5G20300.1, encoded by AT5G20300.1
   enzyme: AT4G32630.2, encoded by AT4G32630.2
   enzyme: AT5G09910.1, encoded by AT5G09910.1
   enzyme: GTPase, encoded by AT5G42080.1; evidence: experimental, PMID 15923323
   enzyme: GTPase, encoded by AT2G26300.1; evidence: experimental, PMID 17951432
   enzyme: GTPase, encoded by AT4G35020.1; evidence: experimental, PMID 11387211
   enzyme: AT1G14830.1, encoded by AT1G14830.1
   enzyme: AT2G14120.3, encoded by AT2G14120.3
   enzyme: AT5G28410.1, encoded by AT5G28410.1
   enzyme: GTPase, encoded by AT3G47450.1; evidence: experimental, PMID 18801746
   enzyme: acid phosphatase, encoded by AT5G24770.1; evidence: computational, experimental, PMID 16258019
   enzyme: AT5G27540.1, encoded by AT5G27540.1
   enzyme: AT4G15810.1, encoded by AT4G15810.1
   enzyme: AT4G34390.1, encoded by AT4G34390.1
- 5',5'''-diadenosine pentaphosphate + H2O <=> H+ + adenosine tetraphosphate + AMP (EC 3.6.1.60; RXN-10774)
   enzyme: bis(5'-adenosyl)-pentaphosphatase, encoded by AT3G10620.1, AT3G26690.1, AT5G06340.1; evidence: experimental, PMID 18815383
   enzyme: diadenosine 5',5'''-pentaphosphate hydrolase, encoded by AT3G12600.1, AT1G12880.1; evidence: computational
- H2O + FAD <=> 2 H+ + FMN + AMP (EC 3.6.1.18; FAD-PYROPHOSPHATASE-RXN)
   enzyme: FAD diphosphatase, encoded by AT2G42070.1; evidence: experimental, PMID 18815383
- NADH + H2O <=> 2 H+ + reduced β-nicotinamide D-ribonucleotide + AMP (EC 3.6.1.22; RXN0-4401)
   enzyme: hydrolase, encoded by AT5G20070.1, AT1G73540.1, AT1G14860.1, AT1G18300.1, AT2G01670.1
   enzyme: NADH pyrophosphatase, encoded by AT2G04440.1; evidence: computational
   enzyme: nucleotide diphosphatase, encoded by AT2G04430.1; evidence: computational
   enzyme: AT4G25434.8, encoded by AT4G25434.8
   enzyme: AT5G47650.2, encoded by AT5G47650.2
   enzyme: AT5G47240.2, encoded by AT5G47240.2
   enzyme: 8-oxo-dGTP pyrophosphohydrolase, encoded by AT1G68760.1
   enzyme: NAD++ diphosphatase, encoded by AT5G45940.1
   enzyme: ADP-ribose hydrolase subunit, encoded by NUDT7 (AT4G12720.4)
   enzyme: NADH pyrophosphatase, encoded by AT2G04450.1; Km NADH 13.7 µM; evidence: experimental, PMID 20181750, 15878881. Note: The specific activity of NUDX6 with NADH is 0.28 +/- 0.03 µmol min^-1 mg -1. It has a Vmax of 0.32 +/- 0.01 µmol / min / mg and a kcat / Km of 1.4 x 10^4 s^-1 M^-1 [PMID 15878881].
- H2O + an acyl phosphate <=> phosphate + a carboxylate + H+ (EC 3.6.1.7; ACYLPHOSPHATASE-RXN)
   enzyme: acylphosphatase, encoded by AT5G03370.1; evidence: computational
   enzyme: purple acid phosphatase, encoded by AT4G13700.1; evidence: experimental, PMID 16244908
- a nucleoside triphosphate + H2O <=> a nucleoside 5'-monophosphate + diphosphate + H+ (EC 3.6.1.9; NUCLEOTIDE-PYROPHOSPHATASE-RXN)
   enzyme: nucleotide diphosphatase, encoded by AT2G22530.1, AT4G29700.1, AT4G29680.1, AT4G29710.1, AT4G29690.1; evidence: computational
- a nucleoside diphosphate + H2O => a nucleoside 5'-monophosphate + phosphate + H+ (EC 3.6.1.6; NUCLEOSIDE-DIPHOSPHATASE-RXN)
   enzyme: nucleoside diphosphate phosphohydrolase, encoded by AT5G18280.1; evidence: computational
   enzyme: nucleoside-diphosphatase, encoded by AT1G14230.1, AT1G14240.1, AT2G02970.1, AT1G14250.1, AT4G19180.1; evidence: computational
   enzyme: apyrase, encoded by AT3G04080.1
- adenosine 5'-phosphosulfate + H2O => 2 H+ + sulfate + AMP (EC 3.6.2.1; ADENYLYLSULFATASE-RXN)
   enzyme: adenylylsulfate sulfohydrolase, encoded by AT3G56490.1; located in peroxisome; evidence: experimental, PMID 19896942
   enzyme: adenylylsulfate sulfohydrolase, encoded by AT5G01310.1; evidence: experimental, PMID 19896942
   enzyme: adenylylsulfate sulfohydrolase, encoded by AT5G01305.1; evidence: computational
   enzyme: adenylysulfate sulfohydrolase, encoded by AT5G48545.1; located in peroxisome; evidence: experimental, PMID 19896942
   enzyme: adenylylsulfate sulfohydrolase, encoded by AT4G16566.1; located in peroxisome; evidence: experimental, PMID 19896942. Note: The enzyme performs this reaction in the presence of HEPES (pH 6.8) or potassium phosphate (pH 6.8) buffer in vitro [PMID 19896942].
   enzyme: adenylylsulfate sulfohydrolase, encoded by AT5G58240.1; evidence: experimental, PMID 18694747
   enzyme: adenylylsulfatase, encoded by AT1G31160.1; evidence: computational
- ATP + H2O => ADP + phosphate + H+ (EC 3.6.4.6, 3.6.1.3, 3.6.1.15; ATPASE-RXN)
   enzyme: AT5G09930.1, encoded by AT5G09930.1
   enzyme: AT5G60790.1, encoded by AT5G60790.1
   enzyme: AT2G27600.1, encoded by AT2G27600.1
   enzyme: AT3G53230.1, encoded by AT3G53230.1
   enzyme: AT5G64840.1, encoded by AT5G64840.1
   enzyme: AT1G62130.1, encoded by AT1G62130.1
   enzyme: AT5G53540.1, encoded by AT5G53540.1
   enzyme: magnesium chelatase, encoded by AT5G45930.1
   enzyme: AT1G64550.1, encoded by AT1G64550.1
   enzyme: AT1G08270.2, encoded by AT1G08270.2
   enzyme: AT1G64110.2, encoded by AT1G64110.2
   enzyme: AT1G24290.1, encoded by AT1G24290.1
   enzyme: ATPase activity, coupled, encoded by AT4G04910.1
   enzyme: AT2G11890.1, encoded by AT2G11890.1
   enzyme: AT1G02890.1, encoded by AT1G02890.1
   enzyme: AT3G09840.1, encoded by AT3G09840.1
   enzyme: AT3G19740.1, encoded by AT3G19740.1
   enzyme: AT3G54540.1, encoded by AT3G54540.1
   enzyme: AT1G50140.1, encoded by AT1G50140.1
   enzyme: AT4G27680.1, encoded by AT4G27680.1
   enzyme: AT5G03340.1, encoded by AT5G03340.1
   enzyme: AT4G04180.1, encoded by AT4G04180.1
   enzyme: AT2G19490.1, encoded by AT2G19490.1
   enzyme: AT4G02480.1, encoded by AT4G02480.1
- H2O + 5',5'''-diadenosine triphosphate <=> 2 H+ + AMP + ADP (EC 3.6.1.29; BIS5-ADENOSYL-TRIPHOSPHATASE-RXN)
   enzyme: bis(5'-adenosyl)-triphosphatase, encoded by AT5G58240.1; evidence: computational
- an ADP-sugar + H2O <=> AMP + an α-D-aldose 1-phosphate (EC 3.6.1.21; ADPSUGPPHOSPHAT-RXN)
   enzyme: ADP-sugar diphosphatase, encoded by AT4G11980.1; evidence: experimental, PMID 18815383
- a myosin-actin complex + ATP + H2O => a myosin-actin complex + ADP + phosphate + H+ (EC 3.6.4.1; 3.6.4.1-RXN)
   enzyme: myosin ATPase, encoded by AT2G20290.1, AT1G50360.1, AT1G08730.1, AT1G17580.1, AT1G04600.1, AT1G42680.1, AT3G58160.1, AT1G54560.1, AT5G43900.3, AT4G28710.1, AT2G33240.1, AT1G04160.1, AT5G54280.2, AT3G19960.2; evidence: computational
   enzyme: Myosin ATPase, encoded by AT4G33200.4, AT5G20490.2, AT4G27370.2, AT2G31900.2; evidence: computational
- ADP-D-ribose + H2O <=> AMP + D-ribofuranose 5-phosphate + 2 H+ (EC 3.6.1.53; RXN0-1441)
   enzyme: ADP-ribose pyrophosphohydrolase, encoded by AT2G04450.1; Km ADP-D-ribose 23 µM; evidence: experimental, PMID 15878881. Note: The specific activity of NUDX6 with ADP-ribose is 0.19 +/- 0.01 µmol min^-1 mg -1. It has a Vmax of 0.18 +/- 0.01 µmol / min / mg and a kcat / Km of 4.6 x 10^3 s^-1 M^-1 [PMID 15878881].
   enzyme: ADP-ribose diphosphatase, encoded by AT4G25434.2, AT5G47650.1; evidence: experimental, PMID 15878881
   enzyme: ADP-ribose pyrophosphatase, encoded by AT4G25434.8, AT5G47240.2, AT5G47650.2, AT2G04440.1; evidence: computational
   enzyme: ADP-ribose diphosphatase, encoded by AT1G14860.1, AT2G01670.1, AT2G42070.1, AT1G18300.1, AT1G73540.1; evidence: computational
   enzyme: Mn2+-dependent ADP-ribose/CDP-alcohol diphosphatase, encoded by AT4G24730.1, AT2G04430.1; evidence: computational
   enzyme: ADP-ribose hydrolase, encoded by NUDT7 (AT4G12720.4); cofactors: Mg2+; Km ADP-D-ribose 1200 µM; evidence: experimental, PMID 16154395
- CDP-choline + H2O <=> 2 H+ + CMP + phosphocholine (EC 3.6.1.53; RXN-9614)
   enzyme: Mn2+-dependent ADP-ribose/CDP-alcohol diphosphatase, encoded by AT2G04450.1, AT2G04430.1, AT4G24730.1, AT5G47650.1, NUDT7 (AT4G12720.4), AT4G25434.2; evidence: computational
   enzyme: Mn(2+)-dependent ADP-ribose/CDP-alcohol diphosphatase, encoded by AT5G47240.2, AT5G47650.2, AT4G25434.8; evidence: computational
- 5',5'''-diadenosine hexaphosphate + H2O <=> H+ + adenosine pentaphosphate + AMP (EC 3.6.1.60; RXN-10967)
   enzyme: bis(5'-adenosyl)-pentaphosphatase, encoded by AT3G26690.1; evidence: computational
- ATP + H2O + a protein => ADP + phosphate + H+ + 2 peptide (EC 3.6.4.8; 3.6.4.8-RXN)
   enzyme: proteasome ATPase, encoded by AT5G58290.1; evidence: computational
- ADP + H2O => H+ + AMP + phosphate (EC 3.6.1.5; RXN-10862)
   enzyme: ADP phosphatase, encoded by AT5G18280.2, AT3G04080.1; evidence: experimental
- H2O + ATP => H+ + diphosphate + AMP (EC 3.6.1.8; ATP-PYROPHOSPHATASE-RXN)
   enzyme: ATP diphosphatase, encoded by AT1G07745.1, AT5G20850.1, AT5G57450.1, AT2G45280.2, AT2G28560.1, AT3G32920.1, AT3G10140.1, AT1G79050.1, AT3G22880.1; evidence: computational
- H2O + PPPi => phosphate + diphosphate (EC 3.6.1.25; TRIPHOSPHATASE-RXN)
   enzyme: inorganic triphosphatase, encoded by AT2G11890.1; evidence: computational
- P1,P4-bis(5'-guanosyl) tetraphosphate + H2O <=> 2 H+ + GTP + GMP (EC 3.6.1.17; 3.6.1.17-RXN)
   enzyme: bis(5'-nucleosyl)-tetraphosphatase (asymmetrical), encoded by AT1G30110.1; evidence: computational
   enzyme: bis(5'-nucleosyl)-tetraphosphatase (asymmetrical), encoded by AT3G10620.1
- CDP-glycerol + H2O <=> 2 H+ + sn-glycerol 3-phosphate + CMP (EC 3.6.1.16; CDP-GLYCEROL-PYROPHOSPHATASE-RXN)
   enzyme: CDP-glycerol diphosphatase, encoded by AT4G24730.1; evidence: computational
- a membrane compartment + ATP + H2O => 2 membrane compartment + ADP + phosphate + H+ (EC 3.6.4.6; 3.6.4.6-RXN)
   enzyme: vesicle-fusing ATPase, encoded by AT4G04910.1, AT3G53230.1, AT1G08270.2, AT2G27600.1, AT3G09840.1, AT5G03340.1; evidence: computational
- a dynein-microtuble complex + ATP + H2O <=> a dynein-microtuble complex + ADP + phosphate + H+ (EC 3.6.4.2; 3.6.4.2-RXN)
   enzyme: dynein ATPase, encoded by AT5G20110.1, AT1G23220.1, AT3G16120.1, AT4G15930.1, AT4G27360.1; evidence: computational
   enzyme: Dynein ATPase, encoded by AT1G52245.1; evidence: computational
- a histone + DNA + a ribonucleic acid + n ATP + n H2O => chromatin + n ADP + n phosphate + n H+ (EC 3.6.4.11; 3.6.4.11-RXN)
   enzyme: nucleoplasmin ATPase, encoded by AT3G24880.1, AT3G24870.1, AT5G19310.1; evidence: computational
